a ganglioside GD1b (d18:1(4E)) + UDP-alpha-D-galactose = a ganglioside Gal-GD1b (d18:1(4E)) + UDP + H(+)
Rhea reaction RHEA:79743

Left side:
- a ganglioside GD1b (d18:1(4E)) [β-Gal-(1→3)-β-GalNAc-(1→4)-[α-Neu5Ac-(2→8)-α-Neu5Ac-(2→3)]-β-Gal-(1→4)-β-Glc-(1↔1')-Cer(2−)]: CHEBI:87785; formula C67H111N4O39R, charge -2; SMILES *C(=O)N[C@@H](CO[C@@H]1O[C@H](CO)[C@@H](O[C@@H]2O[C@H](CO)[C@H](O[C@@H]3O[C@H](CO)[C@H](O)[C@H](O[C@@H]4O[C@H](CO)[C@H](O)[C@H](O)[C@H]4O)[C@H]3NC(C)=O)[C@H](O[C@]3(C(=O)[O-])C[C@H](O)[C@@H](NC(C)=O)[C@H]([C@H](O)[C@@H](CO)O[C@]4(C(=O)[O-])C[C@H](O)[C@@H](NC(C)=O)[C@H]([C@H](O)[C@H](O)CO)O4)O3)[C@H]2O)[C@H](O)[C@H]1O)[C@H](O)/C=C/CCCCCCCCCCCCC
- UDP-alpha-D-galactose [UDP-α-D-galactose(2−)]: CHEBI:66914; formula C15H22N2O17P2, charge -2; SMILES O=c1ccn([C@@H]2O[C@H](COP(=O)([O-])OP(=O)([O-])O[C@H]3O[C@H](CO)[C@H](O)[C@H](O)[C@H]3O)[C@@H](O)[C@H]2O)c(=O)[nH]1
Right side:
- a ganglioside Gal-GD1b (d18:1(4E)) [α-D-galactosyl-(1→3)-β-D-galactosyl-(1→3)-N-acetyl-β-D-galactosaminyl-(1→4)-[N-acetyl-α-neuraminosyl-(2→8)-N-acetyl-α-neuraminosyl-(2→3)]-β-D-galactosyl-(1→4)-β-D-glucosyl-(1↔1')-ceramide (d18:1(4E))(2−)]: CHEBI:141778; formula C73H121N4O44R, charge -2; SMILES *C(=O)N[C@@H](CO[C@@H]1O[C@H](CO)[C@@H](O[C@@H]2O[C@H](CO)[C@H](O[C@@H]3O[C@H](CO)[C@H](O)[C@H](O[C@@H]4O[C@H](CO)[C@H](O)[C@H](O[C@H]5O[C@H](CO)[C@H](O)[C@H](O)[C@H]5O)[C@H]4O)[C@H]3NC(C)=O)[C@H](O[C@]3(C(=O)[O-])C[C@H](O)[C@@H](NC(C)=O)[C@H]([C@H](O)[C@@H](CO)O[C@]4(C(=O)[O-])C[C@H](O)[C@@H](NC(C)=O)[C@H]([C@H](O)[C@H](O)CO)O4)O3)[C@H]2O)[C@H](O)[C@H]1O)[C@H](O)/C=C/CCCCCCCCCCCCC
- UDP [UDP(3−)]: CHEBI:58223; formula C9H11N2O12P2, charge -3; SMILES O=c1ccn([C@@H]2O[C@H](COP(=O)([O-])OP(=O)([O-])[O-])[C@@H](O)[C@H]2O)c(=O)[nH]1
- H(+) [hydron]: CHEBI:15378; formula H, charge 1; SMILES [H+]
Reaction SMILES (left to right): *C(=O)N[C@@H](CO[C@@H]1O[C@H](CO)[C@@H](O[C@@H]2O[C@H](CO)[C@H](O[C@@H]3O[C@H](CO)[C@H](O)[C@H](O[C@@H]4O[C@H](CO)[C@H](O)[C@H](O)[C@H]4O)[C@H]3NC(C)=O)[C@H](O[C@]3(C(=O)[O-])C[C@H](O)[C@@H](NC(C)=O)[C@]([H])([C@H](O)[C@@H](CO)O[C@]4(C(=O)[O-])C[C@H](O)[C@@H](NC(C)=O)[C@]([H])([C@H](O)[C@H](O)CO)O4)O3)[C@H]2O)[C@H](O)[C@H]1O)[C@H](O)/C=C/CCCCCCCCCCCCC.O=C1C=CN([C@@H]2O[C@H](COP(=O)([O-])OP(=O)([O-])O[C@H]3O[C@H](CO)[C@H](O)[C@H](O)[C@H]3O)[C@@H](O)[C@H]2O)C(=O)N1>>*C(=O)N[C@@H](CO[C@@H]1O[C@H](CO)[C@@H](O[C@@H]2O[C@H](CO)[C@H](O[C@@H]3O[C@H](CO)[C@H](O)[C@H](O[C@@H]4O[C@H](CO)[C@H](O)[C@H](O[C@H]5O[C@H](CO)[C@H](O)[C@H](O)[C@H]5O)[C@H]4O)[C@H]3NC(C)=O)[C@H](O[C@]3(C(=O)[O-])C[C@H](O)[C@@H](NC(C)=O)[C@]([H])([C@H](O)[C@@H](CO)O[C@]4(C(=O)[O-])C[C@H](O)[C@@H](NC(C)=O)[C@]([H])([C@H](O)[C@H](O)CO)O4)O3)[C@H]2O)[C@H](O)[C@H]1O)[C@H](O)/C=C/CCCCCCCCCCCCC.O=C1C=CN([C@@H]2O[C@H](COP(=O)([O-])OP(=O)([O-])[O-])[C@@H](O)[C@H]2O)C(=O)N1.[H+]
Status: preliminary, chemically balanced.
Comment: child reaction of RHEA:79739, where the sphingoid base is represented by sphingosine (d18:1(4E)) which is the most prevalent sphingoid base in human
Specific form of: a ganglioside GD1b + UDP-alpha-D-galactose = a ganglioside Gal-GD1b + UDP + H(+) (RHEA:79739)
